RHEA:54020: propanoyl-CoA + L-lysyl-[protein] = N(6)-propanoyl-L-lysyl-[protein] + CoA + H(+)

Left side:
- propanoyl-CoA [propionyl-CoA(4−)]: CHEBI:57392; formula C24H36N7O17P3S, charge -4; SMILES CCC(=O)SCCNC(=O)CCNC(=O)[C@H](O)C(C)(C)COP(=O)([O-])OP(=O)([O-])OC[C@H]1O[C@@H](n2cnc3c(N)ncnc32)[C@H](O)[C@@H]1OP(=O)([O-])[O-]
- L-lysyl-[protein]: GENERIC:9752; reactive part L-lysine residue (CHEBI:29969)
Right side:
- N(6)-propanoyl-L-lysyl-[protein]: GENERIC:13758; reactive part N(6)-propanoyl-L-lysine residue (CHEBI:138019)
- CoA [coenzyme A(4−)]: CHEBI:57287; formula C21H32N7O16P3S, charge -4; SMILES CC(C)(COP(=O)([O-])OP(=O)([O-])OC[C@H]1O[C@@H](n2cnc3c(N)ncnc32)[C@H](O)[C@@H]1OP(=O)([O-])[O-])[C@@H](O)C(=O)NCCC(=O)NCCS
- H(+) [hydron]: CHEBI:15378; formula H, charge 1; SMILES [H+]
Reaction SMILES (left to right): CCC(=O)SCCNC(=O)CCNC(=O)[C@H](O)C(C)(C)COP(=O)([O-])OP(=O)([O-])OC[C@H]1O[C@@H](N2C=NC3=C2N=CN=C3N)[C@H](O)[C@@H]1OP(=O)([O-])[O-].*N[C@@H](CCCC[NH3+])C(*)=O>>*N[C@@H](CCCCNC(=O)CC)C(*)=O.CC(C)(COP(=O)([O-])OP(=O)([O-])OC[C@H]1O[C@@H](N2C=NC3=C2N=CN=C3N)[C@H](O)[C@@H]1OP(=O)([O-])[O-])[C@@H](O)C(=O)NCCC(=O)NCCS.[H+]
Status: approved, chemically balanced.
Gene Ontology function: GO:0061920 protein propionyltransferase activity
Specific form of: an acyl-CoA + L-lysyl-[protein] = N(6)-acyl-L-lysyl-[protein] + CoA + H(+) (RHEA:53916)

Enzymes curated in Swiss-Prot (11 proteins, 4 organisms):
- Homo sapiens (Human): EP300, Histone acetyltransferase p300 (Q09472; experimental; PMID:17267393); CREBBP, Histone lysine acetyltransferase CREBBP (Q92793; physiological direction left-to-right; experimental; PMID:40615044); KAT2A, Histone acetyltransferase KAT2A (Q92830; physiological direction left-to-right; experimental; PMID:37040526); KAT8, Histone acetyltransferase KAT8 (Q9H7Z6; physiological direction left-to-right; experimental; PMID:29321206)
- Mycobacterium tuberculosis (strain ATCC 25618 / H37Rv): Rv2170, GCN5-like protein acetyltransferase Rv2170 (O53504; experimental; PMID:28250431)
- Mus musculus (Mouse): Ep300, Histone acetyltransferase p300 (B2RWS6; by similarity); Crebbp, Histone lysine acetyltransferase CREBBP (P45481; physiological direction left-to-right; by similarity); Kat8, Histone acetyltransferase KAT8 (Q9D1P2; physiological direction left-to-right; by similarity); Kat2a, Histone acetyltransferase KAT2A (Q9JHD2; physiological direction left-to-right; by similarity)
- Rattus norvegicus (Rat): Kat8, Histone acetyltransferase KAT8 (Q5XI06; physiological direction left-to-right; by similarity); Crebbp, Histone lysine acetyltransferase CREBBP (Q6JHU9; physiological direction left-to-right; by similarity)

Literature: PMID:17267393, PMID:33313896
